Pathway figure: Key metabolic pathways, transcriptomic modulation, and chemotherapeutic and metabolic compounds for prostate cancer treatment
Paper: Targeting Prostate Cancer Metabolism Through Transcriptional and Epigenetic Modulation: A Multi-Target Approach to Therapeutic Innovation. Pedro Juan Espitia-Pérez, et al. Int J Mol Sci. 2025 Jul;26(13). PMC12249962, F2
Candidate Homo sapiens genes, from OCR of the figure and alias matching: TF, AR, HIF1A

Caption: Overview of key metabolic pathways, transcriptomic modulation, and chemotherapeutic and metabolic compounds for prostate cancer treatment. This figure summarizes treatments discussed throughout this review and illustrates the interplay between metabolic reprogramming and major regulatory signaling pathways in prostate cancer cells, highlighting potential therapeutic targets. Key metabolic substrates include glucose, glutamine, fatty acids, lactate, pyruvate, cholesterol, triacylglycerol (TAG), steroids, and citrate. The main metabolic pathways represented are glycolysis, glutaminolysis, the tricarboxylic acid (TCA) or Krebs cycle, electron transport chain and oxidative phosphorylation (ETC-OXPHOS), the oxidative branch of the pentose phosphate pathway (oxPPP), and lipid metabolism. Relevant metabolic enzymes and transporters are shown, including glucose transporters (GLUT1/4), zinc transporters (ZIP1/3), and sterol regulatory element-binding protein (SREBP), along with their roles in regulating nutrient flux and metabolite availability. The generation of key metabolic intermediates—such as acetyl-CoA, NADPH, and reduced glutathione (GSH)—is also indicated. Red arrows illustrate the convergence between gene regulatory networks and metabolic pathways. Color-coded compounds represent different therapeutic strategies: blue indicates classical single-target metabolic agents; purple denotes combinatorial treatments; and yellow highlights compounds with demonstrated transcriptomic modulation (TF). Dashed lines in each color reflect the principal molecular mechanisms affected by the corresponding treatment
